tea aroma glycosidic precursor bioactivation

Source: MetaCyc pathway diagram

Identifier: PWY-7114

Processes:
1. H2O + linalyl 6-O-β-D-xylopyranosyl-β-D-glucopyranoside => (RS)-linalool + primeverose
   catalysed by: β-primeverosidase (Assam); β-primeverosidase (Yabukita); β-primerverosidase (Shuixian)
2. H2O + linalyl 6-O-α-L-arabinopyranosyl- β-D-glucopyranoside => vicianose + (RS)-linalool
   catalysed by: β-primeverosidase (Yabukita)
3. 2-phenylethyl 6-O-β-D-xylopyranosyl-β-D-glucopyranoside + H2O => primeverose + 2-phenylethanol
   catalysed by: β-primeverosidase (Yabukita)
4. eugenol O-β-D-xylopyranosyl-(1->6)-O-β-D-glucopyranoside + H2O => primeverose + eugenol
   catalysed by: β-primerverosidase (Shuixian)
5. H2O + benzyl alcohol 6-O-β-D-xylopyranosyl-β-D-glucopyranoside => benzyl alcohol + primeverose
   catalysed by: β-primeverosidase (Yabukita); β-primeverosidase (Assam)
6. geranyl 6-O-β-D-xylopyranosyl-β-D-glucopyranoside + H2O => geraniol + primeverose
   catalysed by: β-primerverosidase (Shuixian); β-primeverosidase (Yabukita)
7. H2O + benzyl 6-O-β-D-apiofuranosyl-β-D-glucopyranoside => benzyl alcohol + β-D-apiofuranosyl-(1->6)-D-glucose
   catalysed by: β-primeverosidase (Yabukita); β-primeverosidase (Assam)
